LPS lipid A biosynthesis in Bacillus velezensis (strain DSM 23117 / BGSC 10A6 / LMG 26770 / FZB42) (Bacillus amyloliquefaciens subsp. plantarum)

Class: Bacterial outer membrane biogenesis

Member: Bifunctional protein GlmU, gene glmU (RBAM_000590), UniProt A7Z0H3, EC 2.7.7.23, 2.3.1.157
  alpha-D-glucosamine 1-phosphate + acetyl-CoA = N-acetyl-alpha-D-glucosamine 1-phosphate + CoA + H(+) [RHEA:13725]
  N-acetyl-alpha-D-glucosamine 1-phosphate + UTP + H(+) = UDP-N-acetyl-alpha-D-glucosamine + diphosphate [RHEA:13509]
  Cofactors: Mg(2+)
  Location: Cytoplasm
  Evidence for the pathway: by sequence model
